Organism: Bacillus subtilis 168
Source: SubtiWiki

Genes in order:
1. rluB (BSU_23160): pseudouridine synthase
2. resA (BSU_23150): extracytoplasmic thioredoxin
3. resB (BSU_23140): part of the ResB-ResC haem translocase
4. resC (BSU_23130): part of the ResB-ResC haem translocase
5. resD (BSU_23120): two-component response regulator (OmpR family)
6. resE (BSU_23110): two-component sensor kinase

Operon: rluB to recA operon
